Interaction analysis of the differentially expressed proteins and metabolites involved in the top 10 enrichment pathways
Comprehensive molecular characteristics of hepatocellular carcinoma based on multi-omics analysis. Ying-Ying Wang, et al. BMC Cancer. 2025;25(NA). PMC11956240, F8

Interaction analysis of the differentially expressed proteins and metabolites involved in the top 10 enrichment pathways. (A) Distribution of the differentially expressed proteins and metabolites involved in the top 10 enrichment pathways. (B) The interaction between the differentially expressed proteins and metabolites involved in the top 10 enrichment pathways. The diamonds represent metabolites, while the circles represent proteins. The size and color of the figures indicate the number of interacting molecules with them, with larger and darker figures representing more interacting molecules

Possible Homo sapiens genes, matched automatically to the figure's text: ASRGL1, ACACB, CPS1, GATM, PCK2, ASL, ACSM3, CAD, ME3, ME2, GLUD1, NAGS, GLS2, AGMAT, ABCB11, GPT, GPT2, PC, ARG1, OTC, CYP3A4, GOT2, ABAT, CYP1A2, UGT2B4, PKM, ALDH4A1, UGT1A9, CAT, CFTR, SLC22A7, SLCO1B1, DAO, SHMT1, SULT2A1, GCDH, AADAT, KMO, CYP2C9, CYP2C8, UGT1A1, PYCR2, ALDH5A1, ALDH2, ALDH7A1, UGT1A3, CYP2E1, ALDH3A2, AFMID, ALDH9A1, AOX1
